Organism: Homo sapiens
Assembly: Heterohexamer

Components:
- GMNN (Geminin, UniProt O75496), 4 copies
- CDT1 (DNA replication factor Cdt1, UniProt Q9H211), 2 copies

PDB structures: 2wvr
Evidence: physical interaction evidence used in manual assertion (ECO:0000353); intact:EBI-3954900
References: PMID 19906994, PMID 29243212

Complex: CDT1-Geminin complex
Complex Portal accession: CPX-659
Also called: CDT1-GEMI complex

Regulates DNA replication during the S and G2 phases of the cell cycle. Complex formation inhibits the DNA replication licensing factor CDT1 from initiating a further round of DNA replication, preventing the MCM complex (CPX-2940) from being reloaded to chromatin until the end of mitosis.This maintains genomic stability, ensuring once-per-cell-cycle genome replication.

Properties: The Geminin C-terminal coiled-coil residues 145–160 mediate head-to-tail dimerization of CDT1:Geminin heterotrimers,suggesting this is important for the ability of Geminin to inhibit CDT1 activity.

Gene Ontology: negative regulation of cell cycle (GO:0045786); negative regulation of DNA-dependent DNA replication (GO:2000104); nucleus (GO:0005634)